Pathway figure: Partial epithelial to mesenchymal transition (p-EMT) and full EMT with associated biological markers
Paper: Role of Akt/Protein Kinase B in Cancer Metastasis. Mohammad Islam, et al. Biomedicines. 2023 Nov;11(11). PMC10669635, F3
Text mining of the figure suggests these Homo sapiens genes: CDH1, CTNNB1, CDH2

Caption: Partial epithelial to mesenchymal transition (p-EMT) and full EMT with associated biological markers. When appropriate signalling pathways are switched on, non-polarised, cobblestone-shaped epithelial cells lose their cell–cell contacts and change to mesenchymal-type motile cells. Extracellular matrix degradation enzymes, MMPs, then degrade the ECM and cells migrate through the basal lamina. This event can be detected at a molecular level by a reduction in levels of epithelial markers such as E-cadherin, b-catenin, cytokeratin, etc., and higher levels of mesenchymal markers such as vimentin, Snail, and Twist, etc. p-EMT cells also exists in a meta-stable, intermediary state between the epithelial and mesenchymal poles, suggesting this as a spectrum instead of a switch
